MNXR202904: N1-[(S)-3-amino-3-carboxypropyl]agmatine carboxy-lyase

Reaction: N(1)-(3-aminopropyl)agmatine + CO2 = N(1)-[(S)-3-amino-3-carboxypropyl]agmatine + H(+)
Mass and charge balanced.
Compounds:
- N(1)-(3-aminopropyl)agmatine (MNXM12321; chebi:64335), C8H24N5, charge 3, SMILES NC(=[NH2+])NCCCC[NH2+]CCC[NH3+]
- CO2 (MNXM13; chebi:16526), CO2, charge 0, SMILES O=C=O
- N(1)-[(S)-3-amino-3-carboxypropyl]agmatine (MNXM1410591; chebi:229577), C9H23N5O2, charge 2, SMILES NC(=[NH2+])NCCCC[NH2+]CC[C@H]([NH3+])C(=O)[O-]
- H(+) (MNXM1; mnx:PROTON), H, charge 1, SMILES [H+]
EC numbers: 4.1.1.127 (carboxyaminopropylagmatine decarboxylase)

The same reaction in each source database:
- KEGG R13284 (N1-[(S)-3-amino-3-carboxypropyl]agmatine carboxy-lyase): N1-[(S)-3-amino-3-carboxypropyl]agmatine <=> N1-(3-Aminopropyl)agmatine + CO2
- Rhea 78807: N(1)-[(S)-3-amino-3-carboxypropyl]agmatine + H(+) = N(1)-(3-aminopropyl)agmatine + CO2
